Automatic matches of the figure's words to Homo sapiens gene names (unchecked): AZIN2

Caption: Schematic representation of the arginine metabolic pathway in A. thaliana. Arginine is a common substrate for the NOS-like activity, arginase activity, and polyamine synthesis pathway in A. thaliana. ADC, arginine decarboxylases; AIH, agmatine iminohydrolase; NCPH, N-carbamoyl putrescine hydrolase; NOS, nitric oxide synthase; SPDS, spermidine synthases; SPMS, spermine synthase.
Paper: Copper amine oxidase 8 regulates arginine-dependent nitric oxide production in Arabidopsis thaliana. Felicitas Groß, et al. J Exp Bot. 2017 Apr 1;68(9):2149-2162. PMC5447880, F10
Pathway figure: Schematic representation of the arginine metabolic pathway in A
